Organism: Pseudomonas fluorescens

Sub-pathway: L-alanine and anthranilate from L-kynurenine
Step 1 of 1: Kynureninase, gene kynU, UniProt P83788, EC 3.7.1.3
  L-kynurenine + H2O = anthranilate + L-alanine + H(+) [RHEA:16813] PMID:14756555
  3-hydroxy-L-kynurenine + H2O = 3-hydroxyanthranilate + L-alanine + H(+) [RHEA:25143] PMID:14756555
  Cofactors: pyridoxal 5'-phosphate
  Function: Catalyzes the cleavage of L-kynurenine (L-Kyn) and L-3-hydroxykynurenine (L-3OHKyn) into anthranilic acid (AA) and 3-hydroxyanthranilic acid (3-OHAA), respectively.
  Evidence for the pathway: by sequence model

Pathway: L-kynurenine degradation (amino-acid degradation) in Pseudomonas fluorescens.
